Organism: Burkholderia mallei ATCC 23344
Source: RegPrecise 3
Regulator type: RNA regulatory element
Size: 4 genes in 2 operons
Method: comparative genomics reconstruction; positions are relative to the first gene's start codon

Regulated operons:
- thiO-thiS-thiG. Element: GCCGACGAAACAGGG... at -358 (score 50.2). Genes: thiO (BMA2730): Glycine oxidase ThiO (EC 1.4.3.19); thiS (BMA2729): Sulfur carrier protein ThiS; thiG (BMA2728): Thiazole biosynthesis protein ThiG.
- thiC. Element: TGCTAACGCGGGGGT... at -239 (score 59). Genes: thiC (BMA3090): Thiamin biosynthesis protein ThiC.

Regulon: TPP regulon
Biological process: Thiamine biosynthesis
Effector: Thiamine pyrophosphate
Regulator family: RF00059
Regulog: TPP - Burkholderia
